Organism: Escherichia coli K-12 MG1655
EC: 3.6.1.41
Location: Cytoplasmic
General function: Involved in bis(5'-nucleosyl)-tetraphosphatase (symmetrical) activity
Specific function: Hydrolyzes diadenosine 5',5'''-P1,P4-tetraphosphate to yield ADP

Reactions
Diadenosine tetraphosphate + Water => 2 ADP (PMID 22102590)

Pathways
Operon: 16S ribosomal RNA modification & chaperone (PW001877)

Metabolites
Adenosine triphosphate; ADP; Diadenosine tetraphosphate; Guanosine diphosphate; Hydrogen ion; P1,P4-Bis(5'-guanosyl) tetraphosphate; Water

Gene Ontology
Function: bis(5'-nucleosyl)-tetraphosphatase (symmetrical) activity; bis(5'-nucleosyl)-tetraphosphatase activity; catalytic activity; hydrolase activity; hydrolase activity, acting on acid anhydrides; hydrolase activity, acting on acid anhydrides, in phosphorus-containing anhydrides; nucleotide diphosphatase activity; pyrophosphatase activity

References
PMID 3031429, PMID 9278503, PMID 6317672, PMID 16738553, PMID 1630901

Protein: Bis(5'-nucleosyl)-tetraphosphatase [symmetrical] (apaH, b0049, UniProt P05637); also called Ap4A hydrolase, Diadenosine 5',5'''-P1,P4-tetraphosphate pyrophosphohydrolase, Diadenosine tetraphosphatase